MNXR122022: UDP-L-rhamnose:hesperetin-7-O-glucoside 2''-O-alpha-L-rhamnosyltransferase

Reaction: UDP + H(+) + neohesperidin = UDP-beta-L-rhamnose + (2S)-hesperetin 7-O-beta-D-glucoside
Mass and charge balanced.
EC numbers: 2.4.1.-; 2.4.1.236 (flavanone 7-O-glucoside 2''-O-beta-L-rhamnosyltransferase)

The same reaction in each source database:
- MetaCyc RXN-7760: UDP-beta-L-rhamnose + hesperitin-7-O-beta-D-glucoside => neohesperidin + UDP + H+
- ModelSEED rxn07812 (UDP-L-rhamnose:hesperetin-7-O-glucoside 2''-O-alpha-L-rhamnosyltransferase; 2''-O-beta-L-rhamnosyltransferase; R08022; UDP-L-rhamnose:flavanone-7-O-glucoside): UDP-L-rhamnose + Hesperetin 7-O-glucoside = UDP + Neohesperidin
- ModelSEED rxn24428 (RXN-7760.c): UDP-L-rhamnose + hesperitin-7-O-beta-D-glucoside = UDP + Neohesperidin
